MNXR195837: NADH:2-hydroxy-1,4-benzoquinone oxidoreductase

Reaction: NADH (MNXM10) + 2-hydroxy-1,4-benzoquinone (MNXM1364738) + 2 H(+) (MNXM1) = benzene-1,2,4-triol (MNXM722) + NAD(+) (MNXM8)
Mass and charge balanced.
Compounds:
- NADH (MNXM10; chebi:57945), C21H27N7O14P2, charge -2, SMILES NC(=O)C1=CN([C@@H]2O[C@H](COP(=O)([O-])OP(=O)([O-])OC[C@H]3O[C@@H](N4C=NC5=C4N=CN=C5N)[C@H](O)[C@@H]3O)[C@@H](O)[C@H]2O)C=CC1
- 2-hydroxy-1,4-benzoquinone (MNXM1364738; chebi:58474), C6H3O3, charge -1, SMILES O=C1C=CC(=O)C([O-])=C1
- H(+) (MNXM1; mnx:PROTON), H, charge 1, SMILES [H+]
- benzene-1,2,4-triol (MNXM722; chebi:16971), C6H6O3, charge 0, SMILES OC1=CC=C(O)C(O)=C1
- NAD(+) (MNXM8; chebi:57540), C21H26N7O14P2, charge -1, SMILES NC(=O)C1=CC=C[N+]([C@@H]2O[C@H](COP(=O)([O-])OP(=O)([O-])OC[C@H]3O[C@@H](N4C=NC5=C4N=CN=C5N)[C@H](O)[C@@H]3O)[C@@H](O)[C@H]2O)=C1
EC numbers: 1.6.5.7 (2-hydroxy-1,4-benzoquinone reductase)

The same reaction in each source database:
- KEGG R05399 (NADH:2-hydroxy-1,4-benzoquinone oxidoreductase): 2-Hydroxy-1,4-benzoquinone + NADH + H+ <=> Benzene-1,2,4-triol + NAD+
- MetaCyc 1.6.5.7-RXN: 2-hydroxy-1,4-benzoquinone + NADH + 2 H+ => hydroxyquinol + NAD+
- Rhea 12428: 2-hydroxy-1,4-benzoquinone + NADH + 2 H(+) = benzene-1,2,4-triol + NAD(+)
